Organism: Saccharomyces cerevisiae S288C
Source: Saccharomyces Genome Database

Activated targets (4):
- CUP1-1 (YHR053C), metallothionein CUP1-1: cellular response to copper ion
- CUP1-2 (YHR055C), metallothionein CUP1-2: cellular response to copper ion
- SPL2 (YHR136C), Spl2p: Northern assay
- VTC3 (YPL019C), vacuolar transporter chaperone: Northern assay

Targets with no stated sign (1):
- INM1 (YHR046C), inositol monophosphate 1-phosphatase INM1: chromatin immunoprecipitation-qPCR, cellular response to inositol

Regulator: INO80
Regulator gene: YGL150C, chromatin-remodeling ATPase INO80
